Ortholog: type VI secretion system secreted protein Hcp
KEGG ortholog K11903
Symbol: hcp

Pathways
  Biofilm formation - Pseudomonas aeruginosa (map02025)
  Bacterial secretion system (map03070)

Functional classification
  KEGG Orthology (KO) > Brite Hierarchies > Protein families: signaling and cellular processes > Secretion system
  Secretion system > Type VI secretion system > Imp/Vas secretion system core components

Genes in model organisms
  Pseudomonas aeruginosa PAO1: hcp1, hcpC, hcpA, PA2367, hcpB

Cross-references
  COG: COG3157

References
  Filloux A et al. The bacterial type VI secretion machine: yet another player for protein transport across membranes. Microbiology 154:1570-83 (2008) doi:10.1099/mic.0.2008/016840-0
  Coulthurst SJ. The Type VI secretion system - a widespread and versatile cell targeting system. Res Microbiol 164:640-54 (2013) doi:10.1016/j.resmic.2013.03.017
